AZD4547
Homo sapiens, Comparative Toxicogenomics Database, MeSH C572463

AZD4547 results in decreased phosphorylation of protein:
- AKT1, AKT1S1, RPS6 (PMID 26853465)
- FGFR2, MAPK1, MAPK3 (PMID 32451092)

AZD4547 results in increased phosphorylation of protein:
- FRS2 (PMID 26853465)

AZD4547 affects the expression of protein modified form:
- MAP1LC3B (PMID 26853465)

AZD4547 results in decreased expression of protein:
- SREBF1 (PMID 26853465)

Interactions in context:
- bafilomycin A1 affects the reaction [AZD4547 affects the expression of MAP1LC3B protein modified form] (PMID 26853465)

Effects on cell and tissue processes:
- ATG7 protein affects the reaction [AZD4547 results in increased cell death], in Urinary Bladder, Cell Line, Tumor (PMID 26853465)
- AZD4547 results in increased cell death, in Urinary Bladder, Cell Line, Tumor (PMID 26853465)
- Oleic Acid inhibits the reaction [AZD4547 results in increased cell death], in Urinary Bladder, Cell Line, Tumor (PMID 26853465)
- AZD4547 results in decreased cell population proliferation, in Urinary Bladder, Cell Line, Tumor (PMID 26853465)
